Pathway: protoporphyrin-IX biosynthesis
Organism: Shigella dysenteriae serotype 1 (strain Sd197)

Class: Porphyrin-containing compound metabolism

Sub-pathway: 5-aminolevulinate from L-glutamyl-tRNA(Glu)
Step 1 of 2: Glutamyl-tRNA reductase, gene hemA (SDY_1259), UniProt Q32GZ7, EC 1.2.1.70
  (S)-4-amino-5-oxopentanoate + tRNA(Glu) + NADP(+) = L-glutamyl-tRNA(Glu) + NADPH + H(+) [RHEA:12344]
  Evidence for the pathway: by sequence model
Step 2 of 2: Glutamate-1-semialdehyde 2,1-aminomutase, gene hemL (SDY_0170), UniProt Q32JV4, EC 5.4.3.8
  (S)-4-amino-5-oxopentanoate = 5-aminolevulinate [RHEA:14265]
  Cofactors: pyridoxal 5'-phosphate
  Location: Cytoplasm
  Evidence for the pathway: by sequence model

Sub-pathway: coproporphyrinogen-III from 5-aminolevulinate
Step 4 of 4: Uroporphyrinogen decarboxylase, gene hemE (SDY_3729), UniProt Q32AH0, EC 4.1.1.37
  uroporphyrinogen III + 4 H(+) = coproporphyrinogen III + 4 CO2 [RHEA:19865]
  Location: Cytoplasm
  Function: Catalyzes the decarboxylation of four acetate groups of uroporphyrinogen-III to yield coproporphyrinogen-III.
  Evidence for the pathway: by sequence model

Sub-pathway: protoporphyrinogen-IX from coproporphyrinogen-III (O2 route)
Step 1 of 1: Oxygen-dependent coproporphyrinogen-III oxidase, gene hemF (SDY_2634), UniProt Q32DB7, EC 1.3.3.3
  coproporphyrinogen III + O2 + 2 H(+) = protoporphyrinogen IX + 2 CO2 + 2 H2O [RHEA:18257]
  Cofactors: a divalent metal cation
  Location: Cytoplasm
  Function: Involved in the heme biosynthesis. Catalyzes the aerobic oxidative decarboxylation of propionate groups of rings A and B of coproporphyrinogen-III to yield the vinyl groups in protoporphyrinogen-IX.
  Evidence for the pathway: by sequence model
